Ppp1r1b-Sstr5 complex
Organism: Rattus norvegicus
Source: CORUM 5.0

Subunits:
1. Ppp1r1b
2. Sstr5